Pathway figure: HRS-4642 can inhibit KRAS G12D binding to SOS or RAF1 and inhibit downstream MEK-ERK signaling pathways KRAS: Kirsten rat sarcoma viral oncogene homologue SOS: Guanine nucleotide exchange factors (GEFs, e
Paper: New exploration of KRASG12D inhibitors and the mechanisms of resistance. Ying Li, et al. Exp Hematol Oncol. 2025;14(NA). PMC11912584, F1
Text mining of the figure suggests these Homo sapiens genes: EGF, KRAS, TIAM1, TBK1, CDC42, BAD, MTOR

Caption: HRS-4642 can inhibit KRAS G12D binding to SOS or RAF1 and inhibit downstream MEK-ERK signaling pathways KRAS: Kirsten rat sarcoma viral oncogene homologue SOS: Guanine nucleotide exchange factors (GEFs, e.g., SOS proteins) RAF: Mitogen-Activated Protein Kinase Kinase MEK: Mitogen-activated protein kinase kinase ERK: Extracellular signaling-related kinases KRAS inhibitor resistance is strongly associated with activation of the PI3K-AKT-mTOR signaling pathway
